Regulon: HrcA regulon
Species: Renibacterium salmoninarum ATCC 33209
Database: RegPrecise 3
Biological process: Heat shock response
Effector: Heat shock
Regulator family: HrcA
Regulator locus tag: RSal33209_1927
Regulog: HrcA - Micrococcineae
Regulator type: Transcription factor
Regulation mode: repressor
Size: 6 genes in 3 operons
Method: comparative genomics reconstruction; positions are relative to the first gene's start codon

Regulated operons:
- groS-groL. Sites: TTGGCACTCACCTTGACCGAGTGCTAA at -177 (score 6.8); TTAGCACTCTCGTACTGAGGGTGCTAA at -130 (score 6.4). Genes: groS (RSal33209_1769): Heat shock protein 60 family co-chaperone GroES; groL (RSal33209_1768): Heat shock protein 60 family chaperone GroEL.
- hrcA-dnaJ-rsmE. Site: TTAGCACTTGGGCAAGCCGAGTGCTAA at -233 (score 6.5). Genes: hrcA (RSal33209_1927): Heat shock response transcriptional regulator HrcA, HrcA family; dnaJ (RSal33209_1926): Chaperone protein DnaJ; rsmE (RSal33209_1925): 16S ribosomal RNA methyltransferase.
- groL2. Sites: CTTGCACTCTCACCCTTCGAGTGCTAA at -206 (score 6.3); TTAGCACTCTCCCGTTCTGACTGCTAA at -171 (score 6.5). Genes: groL2 (RSal33209_0482): Heat shock protein 60 family chaperone GroEL.
